Reaction: 1,2-Diacyl-sn-glycerol(14:0/20:5(5Z,8Z,11Z,14Z,17Z)) + Phosphatidylcholine(18:1(9Z)/20:4(5Z,8Z,11Z,14Z)) = 1-18:1(9Z)-2-lysophosphatidylcholine + Triacylglycerol (14:0/20:5(5Z,8Z,11Z,14Z,17Z)/20:4(5Z,8Z,11Z,14Z))
Not balanced or not checked.
Compounds:
- 1,2-Diacyl-sn-glycerol(14:0/20:5(5Z,8Z,11Z,14Z,17Z)) (MNXM1091508; biggM:12dgr140205n3)
- Phosphatidylcholine(18:1(9Z)/20:4(5Z,8Z,11Z,14Z)) (MNXM1093772; biggM:pc1819Z204n6)
- 1-18:1(9Z)-2-lysophosphatidylcholine (MNXM1091652; biggM:1agpc181)
- Triacylglycerol (14:0/20:5(5Z,8Z,11Z,14Z,17Z)/20:4(5Z,8Z,11Z,14Z)) (MNXM1094168; biggM:tag140205n3204n6)

The same reaction in each source database:
- BiGG: 1-18:1(9Z)-2-lysophosphatidylcholine + Triacylglycerol (14:0/20:5(5Z,8Z,11Z,14Z,17Z)/20:4(5Z,8Z,11Z,14Z)) = 1,2-Diacyl-sn-glycerol(14:0/20:5(5Z,8Z,11Z,14Z,17Z)) + Phosphatidylcholine(18:1(9Z)/20:4(5Z,8Z,11Z,14Z))

Names: Phospholipid: diacylglycerol acyltransferase (14:0/20:5(5Z,8Z,11Z,14Z,17Z)/20:4(5Z,8Z,11Z,14Z))

Source identifiers: BiGG PLDAGAT_MYRS_EPA_ARA_PC_6_c
MetaNetX MNXR161601
